Drc3 (MGI:MGI:1921915)
Organism: Mus musculus
Type: Gene Ontology causal activity model

Annotated activities:
- Drc3 has no recorded biological process [no data found: GO_REF:0000015]
Other statements:
- Drc3 (located in axoneme) [sequence orthology: GO_REF:0000008]